RPS16P10 (Homo sapiens): relations recorded in Comparative Toxicogenomics Database

RPS16P10 is affected by chloropicrin [PMID 26352163].